Transferred to 1.3.8.7 and 1.3.8.8 and 1.3.8.9
EC 1.3.99.3
Class: Oxidoreductases > Acting on the CH-CH group of donors > With unknown physiological acceptors

Comment:
* Transferred entry: acyl-CoA dehydrogenase, now EC 1.3.8.7, medium-chain acyl-CoA dehydrogenase, EC 1.3.8.8, long-chain acyl-CoA dehydrogenase and EC 1.3.8.9, very-long-chain acyl-CoA dehydrogenase

History:
* EC 1.3.99.3 created 1961 as EC 1.3.2.2, transferred 1964 to EC 1.3.99.3, deleted 2012
